# tiotropium
Type: synthetic organic, approved drug

Targets:
M1 receptor [CHRM1] (antagonist, non-selective; pKi 9.6-10.7; human; PMID 19653626, 8441333, 22854200, 21036042)
M2 receptor [CHRM2] (antagonist, non-selective; pKi 9.9-10.7; human; PMID 19653626, 8441333, 22854200, 21036042)
M3 receptor [CHRM3] (antagonist; pKi 9.5-11.1; human; PMID 16847442, 19653626, 8441333, 22854200, 21036042)
M4 receptor [CHRM4] (antagonist, non-selective; pKi 10.2-10.6; human; PMID 22854200, 21036042)
M5 receptor [CHRM5] (antagonist, non-selective; pKi 9.8-10.2; human; PMID 22854200, 21036042)